Relations of Homo sapiens SCD5 in Recon X, through Pathway Commons
These relations were computed from reaction records, so a cited paper may support only one of the underlying steps.

SCD5 catalyses a step that follows the step catalysed by ACAA2 [PMID 7649996, 7775433, 7923814, 8076640, 9469587, 9568246 and 8 more]; ACAT1 [PMID 676035, 8076640, 9620315]; ACOT2 [PMID 8076640, 9153233, 9620315, 10092594, 10578051, 10817395 and 6 more]; ACOT7 [PMID 8076640, 9153233, 9620315, 10092594, 10578051, 10817395 and 6 more]; ACSL1 [PMID 8076640, 9620315, 9784915, 10479480, 10675551, 11707336]; ACSL3 [PMID 8076640, 9620315, 9784915, 10479480, 10675551, 11707336]; ACSL4 [PMID 8076640, 9620315, 9784915, 10479480, 10675551, 11707336]; ACSL5 [PMID 8076640, 9620315, 9784915, 10479480, 10675551, 11707336]; ADH1A [PMID 8076640, 9620315]; ADH1B [PMID 8076640, 9620315]; ADH1C [PMID 8076640, 9620315]; ADH4 [PMID 8076640, 9620315]; ADH5 [PMID 8076640, 9620315]; ADH6 [PMID 8076640, 9620315]; ADH7 [PMID 8076640, 9620315]; ALAS1 [PMID 2263504, 8076640, 9620315]; ALAS2 [PMID 2263504, 8076640, 9620315]; AMT [PMID 8076640, 9620315, 15355973]; BCKDHB [PMID 2699399, 8076640, 9620315, 9665099]; CPT2 [PMID 8076640, 9620315]; CRAT [PMID 3759988, 8076640, 9620315, 11257506]; CS [PMID 8076640, 9620315, 9933076, 16006620]; DLD [PMID 1542694, 8076640, 9620315, 15355973]; DLST [PMID 1542694, 8076640, 9620315]; ECHS1 [PMID 8076640, 8188708, 9620315, 11580916].
SCD5 catalyses a step that follows the step catalysed by ENPP1 [PMID 1121274, 1679347, 3194209, 6378901, 8076640, 8241273 and 1 more]; ENTPD1 [PMID 7592562, 8076640, 9620315, 11923312, 11994049, 13163064 and 1 more]; ENTPD3 [PMID 7592562, 8076640, 9620315, 11923312, 11994049, 13163064 and 1 more]; ENTPD8 [PMID 7592562, 8076640, 9620315, 11923312, 11994049, 13163064 and 1 more]; GCAT [PMID 2263504, 8076640, 9620315, 10712613]; GCSH [PMID 8076640, 9620315, 15355973]; GLDC [PMID 8076640, 9620315, 15355973]; GLYAT [PMID 657530, 3707752, 8076640, 9620315, 10079066, 10903396 and 1 more]; HADHB [PMID 7649996, 7775433, 7923814, 8076640, 9469587, 9568246 and 8 more]; HMGCS2 [PMID 7893153, 8076640, 9620315]; MCAT [PMID 8076640, 9620315, 12882974]; MCCC1 [PMID 7059658, 8076640, 9620315]; MCCC2 [PMID 7059658, 8076640, 9620315]; MMUT [PMID 8076640, 8990001, 9620315]; NAGS [PMID 7126172, 8076640, 8898873, 9620315, 12459178, 12594532]; OGDH [PMID 1542694, 8076640, 9620315]; OXCT1 [PMID 8076640, 9620315, 10964512, 11756565]; OXCT2 [PMID 8076640, 9620315, 10964512, 11756565]; PANK1 [PMID 1121274, 1679347, 3194209, 6378901, 8076640, 8241273 and 1 more]; PANK2 [PMID 1121274, 1679347, 3194209, 6378901, 8076640, 8241273 and 1 more]; PANK3 [PMID 1121274, 1679347, 3194209, 6378901, 8076640, 8241273 and 1 more]; PANK4 [PMID 1121274, 1679347, 3194209, 6378901, 8076640, 8241273 and 1 more]; PDHX [PMID 1542694, 8076640, 9620315]; SCP2 [PMID 8076640, 9620315, 10706581]; SDS [PMID 34392, 6151837, 7696329, 8076640, 9620315, 11322891 and 2 more].
SCD5 catalyses a step that follows the step catalysed by SLC25A16 [PMID 8076640, 9620315, 14598172]; SLC27A5 [PMID 8076640, 9620315, 10676873]; SPR [PMID 1735445, 1988962, 2355017, 6361812, 7892212, 8076640 and 1 more]; SUCLA2 [PMID 8076640, 9620315, 9765291, 13783048]; SUCLG1 [PMID 8076640, 9620315, 9765291, 13783048]; SUCLG2 [PMID 8076640, 9620315, 9765291, 13783048]; TUBA8 [PMID 8076640, 8188708, 9620315, 11580916].
SCD5 catalyses a step that precedes the step catalysed by ACAA2 [PMID 7649996, 7775433, 7923814, 8076640, 9469587, 9568246 and 10 more]; ACADM [PMID 2565344, 3035565, 8076640, 9620315, 9819701, 20195903 and 1 more]; ACADS [PMID 2565344, 3035565, 8076640, 9620315, 20195903, 20490924]; ACADVL [PMID 8076640, 9620315, 20195903, 20490924]; ACAT1 [PMID 676035, 8076640, 9620315]; ACOT2 [PMID 8076640, 9153233, 9620315, 10092594, 10578051, 10817395 and 6 more]; ACOT7 [PMID 8076640, 9153233, 9620315, 10092594, 10578051, 10817395 and 6 more]; ACSL1 [PMID 8076640, 9620315, 9784915, 10479480, 10675551, 11707336]; ACSL3 [PMID 8076640, 9620315, 9784915, 10479480, 10675551, 11707336]; ACSL4 [PMID 8076640, 9620315, 9784915, 10479480, 10675551, 11707336]; ACSL5 [PMID 8076640, 9620315, 9784915, 10479480, 10675551, 11707336]; ACSM1 [PMID 3297476, 8076640, 9620315, 11470804]; ACSS1 [PMID 4326157, 8076640, 9620315, 11150295]; ADH1A [PMID 8076640, 9620315]; ADH1B [PMID 8076640, 9620315]; ADH1C [PMID 8076640, 9620315]; ADH4 [PMID 8076640, 9620315]; ADH5 [PMID 8076640, 9620315]; ADH6 [PMID 8076640, 9620315]; ADH7 [PMID 8076640, 9620315]; ALAS1 [PMID 2263504, 8076640, 9620315]; ALAS2 [PMID 2263504, 8076640, 9620315]; ALDH6A1 [PMID 1527093, 6418146, 8076640, 9620315, 10947204]; AMT [PMID 8076640, 9620315, 15355973]; BCKDHA [PMID 1429740, 2914958, 8076640, 9620315].
SCD5 catalyses a step that precedes the step catalysed by BCKDHB [PMID 1429740, 2699399, 2914958, 8076640, 9620315, 9665099]; CPT2 [PMID 1528846, 1988962, 8076640, 9620315, 11274214]; CRAT [PMID 3759988, 8076640, 9620315, 11257506]; DBT [PMID 1429740, 2914958, 8076640, 9620315]; DLD [PMID 1429740, 1542694, 2914958, 8076640, 9620315, 12372595 and 2 more]; DLST [PMID 1542694, 8076640, 9620315]; ECHS1 [PMID 8076640, 9620315, 20195903, 20490924]; ENPP1 [PMID 1121274, 1679347, 3194209, 6378901, 8076640, 8241273 and 1 more]; ENTPD1 [PMID 7592562, 8076640, 9620315]; ENTPD3 [PMID 7592562, 8076640, 9620315]; ENTPD8 [PMID 7592562, 8076640, 9620315]; GCAT [PMID 2263504, 8076640, 9620315, 10712613]; GCSH [PMID 8076640, 9620315, 15355973]; GLDC [PMID 8076640, 9620315, 15355973]; GLYAT [PMID 657530, 3707752, 8076640, 9620315, 10079066, 10903396 and 1 more]; GMPS [PMID 4073493, 8076640, 9620315]; HADH [PMID 8076640, 9620315, 20195903, 20490924]; HADHB [PMID 7649996, 7775433, 7923814, 8076640, 9469587, 9568246 and 10 more]; MCAT [PMID 8076640, 9620315, 12882974]; MCCC1 [PMID 7059658, 8076640, 9620315]; MCCC2 [PMID 7059658, 8076640, 9620315]; MMUT [PMID 8076640, 8990001, 9620315]; NAGS [PMID 7126172, 8076640, 8898873, 9620315, 12459178, 12594532]; OGDH [PMID 1542694, 8076640, 9620315]; OXCT1 [PMID 8076640, 9620315, 10964512, 11756565].
SCD5 catalyses a step that precedes the step catalysed by OXCT2 [PMID 8076640, 9620315, 10964512, 11756565]; PANK1 [PMID 1121274, 1679347, 3194209, 6378901, 8076640, 8241273 and 1 more]; PANK2 [PMID 1121274, 1679347, 3194209, 6378901, 8076640, 8241273 and 1 more]; PANK3 [PMID 1121274, 1679347, 3194209, 6378901, 8076640, 8241273 and 1 more]; PANK4 [PMID 1121274, 1679347, 3194209, 6378901, 8076640, 8241273 and 1 more]; PDHA1 [PMID 8076640, 9620315, 12372595, 16436377]; PDHA2 [PMID 8076640, 9620315, 12372595, 16436377]; PDHB [PMID 8076640, 9620315, 12372595, 16436377]; PDHX [PMID 1542694, 8076640, 9620315, 12372595, 16436377]; SCP2 [PMID 8076640, 9620315, 10706581]; SLC25A16 [PMID 8076640, 9620315, 14598172]; SLC27A5 [PMID 8076640, 9620315, 10676873]; SPR [PMID 1735445, 1988962, 2355017, 6361812, 7892212, 8076640 and 1 more]; SUCLA2 [PMID 8076640, 9620315, 9765291, 13783048]; SUCLG1 [PMID 8076640, 9620315, 9765291, 13783048]; SUCLG2 [PMID 8076640, 9620315, 9765291, 13783048].
SCD5 controls consumption of S(8)-succinyldihydrolipoamide [PMID 8076640, 9620315]; coenzyme A(4-) [PMID 8076640, 9620315]; dihydrolipoamide [PMID 8076640, 9620315]; succinyl-CoA(5-) [PMID 8076640, 9620315].
SCD5 controls production of S(8)-succinyldihydrolipoamide [PMID 8076640, 9620315]; coenzyme A(4-) [PMID 8076640, 9620315]; dihydrolipoamide [PMID 8076640, 9620315]; succinyl-CoA(5-) [PMID 8076640, 9620315].